# The CidA/LrgA Holin (CidA/LrgA Holin) Family (TC 1.E.14)

Transporter Classification Database family. Class 1: Channels/Pores; subclass 1.E: Holins.

See 1.E for a generalized description of holins.

CidA (TC# 1.E.14.1.2) and LrgA (TC# 1.E.14.1.1) of Staphylococcus aureus are homologous holin and anti-holin proteins, each with 4 putative TMSs (Ranjit et al. 2011). They are members of a large family of putative murine hydrolase exporters from a wide range of Gram-positive and Gram-negative bacteria as well as archaea. Most vary in size between 100 and 160 aas although a few are larger. It has been proposed that CidAB (23% and 32% identical to LrgAB, respectively) are involved in programmed cell death in a process that is analogous to apoptosis in eukaryotes (Bayles, 2003). They regulate and influence biofilm formation by releasing DNA from lysed cells which contributes to the biofilm matrix. CidA, a 131 aa protein with 4 putative TMSs, is believed to be the holin which exports the autolysin CidB, while LrgA may be an antiholin. If this is a general mechanism for programmed cell death, this would explain their near ubiquity in the prokaryotic world. The roles of CidA and LrgA as holins have been confirmed, but the lrgAB operon also facilitates pyruvate uptake during microaerobic and anaerobic growth (Laabei and Duggan 2022).

The cidABC operon is activated by CidR in the presence of acetic acid (Yang et al., 2005). Both CidAB and LrgAB affect biofilm formation, oxidative stress, stationary phase survival and antibiotic tolerance in a reciprocal fashion, and their genes are regulated by the LytSR two component regulatory system (Sharma-Kuinkel et al. 2009). Microfluidic techniques have been used to follow gene expression temporally and spatially during biofilm formation, revealing that both cidA and lrgA are expressed mostly in the interior of tower structures in the biofilms, regulated by oxygen availability (Moormeier et al. 2013). Analogous proteins may be linked to competence in S. mutants (Ahn et al. 2012). LytST induces ysbA transcription in the presence of pyruvate, and YsbA is involved in pyruvate utilization possibly by functioning as pyruvate uptake system (van den Esker et al. 2016). This brings into question to functions of these proteins as holins and anti-holins.